# Transfer of a glucosyl group: reactions of human microbiome metabolites

Source: MiMeDB, the Microbial Metabolites Database

## Reactions (main precursor => main product)
galactosyl-(glucosyl)2-(heptosyl)3-Kdo2-lipid A-bisphosphate => Uridine 5'-diphosphate; enzyme: Lipopolysaccharide 1,2-glucosyltransferase; found in 1 microbe, among them Escherichia coli; source PathBank
Dolichyl b-D-glucosyl phosphate => Dolichol phosphate; enzyme: Dolichyl pyrophosphate Man9GlcNAc2 alpha-1,3-glucosyltransferase; found in 1 microbe; source PathBank
Dolichol phosphate => Uridine 5'-diphosphate; enzyme: Dolichyl-phosphate beta-glucosyltransferase; found in 1 microbe; source PathBank
Dolichyl b-D-glucosyl phosphate => Dolichol phosphate; enzyme: Dolichyl pyrophosphate Glc1Man9GlcNAc2 alpha-1,3-glucosyltransferase; found in 1 microbe; source PathBank
Dolichyl b-D-glucosyl phosphate => Dolichol phosphate; enzyme: Dol-P-Glc:Glc(2)Man(9)GlcNAc(2)-PP-Dol alpha-1,2-glucosyltransferase; found in 1 microbe; source PathBank
Uridine diphosphate glucose => Uridine 5'-diphosphate; enzyme: Poly(ribitol-phosphate) beta-glucosyltransferase; found in 1 microbe; source RHEA
Uridine diphosphate glucose => Uridine 5'-diphosphate; enzyme: Ceramide glucosyltransferase; found in 5 microbes, among them Komagataella phaffii, Pyricularia oryzae, Fusarium graminearum, Cryptococcus neoformans, Candida albicans; source RHEA
dolichyl phosphate => Uridine 5'-diphosphate; enzyme: Dolichyl-phosphate beta-glucosyltransferase; found in 2 microbes, among them Schizosaccharomyces pombe, Saccharomyces cerevisiae; source RHEA
Uridine diphosphate glucose => Uridine 5'-diphosphate; enzyme: Poly(glycerol-phosphate) alpha-glucosyltransferase; found in 1 microbe, among them Bacillus subtilis; source RHEA
Sucrose => D-Fructofuranose; enzyme: Dextransucrase 1; found in 10 microbes, among them Leuconostoc mesenteroides, Streptococcus mutans, Streptococcus downei; source RHEA
Uridine diphosphate glucose => Uridine 5'-diphosphate; enzyme: Processive diacylglycerol alpha-glucosyltransferase; found in 1 microbe, among them Acholeplasma laidlawii; source RHEA
Uridine diphosphate glucose => Uridine 5'-diphosphate; enzyme: Sterol 3-beta-glucosyltransferase; found in 26 microbes, among them Aspergillus clavatus, Aspergillus fischeri, Aspergillus niger, Saccharomyces cerevisiae, Sclerotinia sclerotiorum, Ogataea angusta, Penicillium rubens Wisconsin 54-1255, Vanderwaltozyma polyspora, Colletotrichum lagenaria, Fusarium graminearum, Cryptococcus neoformans, Aspergillus terreus, Parastagonospora nodorum, Aspergillus oryzae, Aspergillus fumigatus, Candida albicans, Aspergillus nidulans, Debaryomyces hansenii, Yarrowia lipolytica, Kluyveromyces lactis, Eremothecium gossypii, Neurospora crassa, Leptosphaeria maculans, Komagataella phaffii; source RHEA
Uridine diphosphate glucose => Uridine 5'-diphosphate; enzyme: Processive diacylglycerol beta-glucosyltransferase; found in 19 microbes; source RHEA
L-Asparagine => Uridine 5'-diphosphate; enzyme: UDP-glucose:protein N-beta-glucosyltransferase; found in 2 microbes, among them Actinobacillus pleuropneumoniae; source RHEA